Increase, Oxidative Stress leads to KE4 : Uncoupling, eNOS
Key event relationship 3284, AOP-Wiki
Upstream event: Increase, Oxidative Stress
Downstream event: KE4 : Uncoupling, eNOS

Part of:
- The AOP framework on ROS-mediated oxidative stress induced vascular disrupting effects (AOP 511)